Organism: Homo sapiens

Regulation collected from pathway and interaction resources:
HNF4A (Hepatocyte nuclear factor 4-alpha) induces transcription of [this gene product] [TransmiR; PMID 20842632, 21241755, 25422324]
CEBPA (CCAAT/enhancer-binding protein alpha) induces transcription of [this gene product] [TransmiR; PMID 20842632, 26933995]
FOXA2 (Hepatocyte nuclear factor 3-beta) induces transcription of [this gene product] [TransmiR; PMID 19617899, 20842632]
HNF1A (Hepatocyte nuclear factor 1-alpha) induces transcription of [this gene product] [TransmiR; PMID 19617899, 20842632]
PPARG (Peroxisome proliferator-activated receptor gamma) induces transcription of [this gene product] [TransmiR; PMID 23703729, 27109478]
CXADR (Coxsackievirus and adenovirus receptor) represses transcription of [this gene product] [TransmiR; PMID 22815988]
FOXA1 (Hepatocyte nuclear factor 3-alpha) regulates transcription of [this gene product] [TransmiR; PMID 19617899]
MYC (Myc proto-oncogene protein) represses transcription of [this gene product] [TransmiR; PMID 24038073]
NCOR1 (Nuclear receptor corepressor 1) represses transcription of [this gene product] [TransmiR; PMID 23703729]
NCOR2 (Nuclear receptor corepressor 2) represses transcription of [this gene product] [TransmiR; PMID 23703729]
NR1H4 (Bile acid receptor) induces transcription of [this gene product] [TransmiR; PMID 26302777]
ONECUT1 (Hepatocyte nuclear factor 6) induces transcription of [this gene product] [TransmiR; PMID 26825606]
PTPN1 (Tyrosine-protein phosphatase non-receptor type 1) represses transcription of [this gene product] [TransmiR; PMID 22807119]
RXRA (Retinoic acid receptor RXR-alpha) induces transcription of [this gene product] [TransmiR; PMID 23703729]
SUV39H1 (Histone-lysine N-methyltransferase SUV39H1) represses transcription of [this gene product] [TransmiR; PMID 23703729]
TGFB1 (Transforming growth factor beta-1 proprotein) represses transcription of [this gene product] [TransmiR; PMID 25909171]

Target: hsa-miR-122*
Identifier: MIMAT0004590